MNXR121755: glycosylceramidase

Reaction: formononetin (MNXM1232) + D-glucose (MNXM1364061) + H(+) (MNXM1) = ononin (MNXM733814) + H2O (WATER)
Mass and charge balanced.
Compounds:
- formononetin (MNXM1232; chebi:77688), C16H11O4, charge -1, SMILES COC1=CC=C(C2=COC3=CC([O-])=CC=C3C2=O)C=C1
- D-glucose (MNXM1364061; chebi:4167), C6H12O6, charge 0, SMILES OC[C@H]1OC(O)[C@H](O)[C@@H](O)[C@@H]1O
- H(+) (MNXM1; mnx:PROTON), H, charge 1, SMILES [H+]
- ononin (MNXM733814; chebi:7775), C22H22O9, charge 0, SMILES COC1=CC=C(C2=COC3=CC(O[C@@H]4O[C@H](CO)[C@@H](O)[C@H](O)[C@H]4O)=CC=C3C2=O)C=C1
- H2O (WATER; mnx:WATER), H2O, charge 0, SMILES [H]O[H]
EC numbers: 3.2.1.62 (glycosylceramidase)

The same reaction in each source database:
- MetaCyc RXN-4764: ononin + H2O => formononetin + D-glucopyranose
- ModelSEED rxn43838: H2O + Ononin = D-Glucose + H+ + Formononetin
